Organism: Malacoplasma penetrans (strain HF-2) (Mycoplasma penetrans)

Sub-pathway: D-glyceraldehyde 3-phosphate and acetaldehyde from 2-deoxy-alpha-D-ribose 1-phosphate
Step 2 of 2: Deoxyribose-phosphate aldolase, gene deoC (MYPE1170), UniProt Q8EWT4, EC 4.1.2.4
  2-deoxy-D-ribose 5-phosphate = D-glyceraldehyde 3-phosphate + acetaldehyde [RHEA:12821]
  Location: Cytoplasm
  Evidence for the pathway: by sequence model

Pathway: 2-deoxy-D-ribose 1-phosphate degradation (carbohydrate degradation) in Malacoplasma penetrans (strain HF-2) (Mycoplasma penetrans).
